VU0366058
Type: synthetic organic

Targets:
1. mGlu5 receptor [Grm5] (allosteric modulator, negative; pKi 7.1; rat; PMID 22267125)
2. mGlu5 receptor [Grm5] (allosteric modulator, negative; pIC50 7.0; rat; PMID 22267125)